Interleukin-36 pathway

Organism: Homo sapiens
Source: Reactome R-HSA-9014826

Interleukin-36 alpha (IL36A), IL36B and IL36G are collectively known as IL36. They are members of the Interlukin-1 family that signal through a receptor composed of Interleukin-1 receptor-like 2 (IL1RL2, IL36R) and Interleukin-1 receptor accessory protein (IL1RAP, IL-1R/AcP) to promote inflammatory responses. Interleukin-36 receptor antagonist protein (IL36RN, IL36Ra) is a natural antagonist. IL36 is expressed predominantly by epithelial cells and is implicated strongly through functional and genetic evidence in the pathology of psoriatic disorders.
Evidence (PubMed): 25673295

Parent pathway: Interleukin-1 family signaling

Steps, following the curated links (steps without a link are placed after those that make their inputs):

Reaction 1: IL36 binds IL1RL2
Equation: IL1RL2 (IL36R) [plasma membrane] + IL36 [extracellular region] -> IL36:IL1RL2 [plasma membrane]
Inhibited by: IL36RN [extracellular region]
Interleukin-1 receptor-like 2 (IL1RL2) is a receptor for interleukin-36 (IL36A, IL36B and IL36G). After binding to interleukin-36 IL1RL2 associates with the coreceptor IL1RAP to form the interleukin-36 receptor complex which mediates interleukin-36-dependent activation of NF-kappa-B, MAPK and other pathways. IL1RL2 also binds Interleukin-1 family member 10 (IL38, IL1F10) (van de Veerdonk et al. 2012). The biological function of IL1F10 is thought to be inhibition of IL36 binding to IL36R (Yuan et al. 2015, Yi et al. 2016).
Where:
  IL36 = any of IL36A, IL36B, IL36G
  IL36:IL1RL2 = complex of IL1RL2 (IL36R), IL36
Evidence (PubMed): 22315422, 11466363, 27307043, 25673295, 25873772
Next: step 2

Reaction 2: IL36:IL1RL2 binds IL1RAP-1
Equation: IL1RAP-1 + IL36:IL1RL2 -> IL36:IL1RL2:IL1RAP-1
Compartment: plasma membrane
Inhibited by: IL36RN,IL1F10:IL1RL2
After binding of IL36 to IL1RL2, the complex associates with the coreceptor IL1RAP to form the interleukin-36 receptor complex. The IL-36 signaling system is thought to be present in epithelial barriers and to take part in local inflammatory response; it is similar to the IL-1 system (Gresnigt & van de Veerdonk 2013).
Where:
  IL36:IL1RL2:IL1RAP-1 = complex of IL1RAP-1, IL36:IL1RL2
  IL36RN,IL1F10:IL1RL2 = complex of IL1RL2 (IL36R), IL36RA, IL38
  IL36RA, IL38 = any of IL36RN, IL1F10 (IL38)
Evidence (PubMed): 14734551, 24355486

Reaction 3: IL36RN, IL1F10 bind IL1RL2
Equation: IL1RL2 (IL36R) [plasma membrane] + IL36RA, IL38 [extracellular region] -> IL36RN,IL1F10:IL1RL2 [plasma membrane]
Interleukin-36 receptor antagonist protein (IL36RN, IL-36Ra) binds the interleukin-36 receptor subunit IL1RL2 (Interleukin-1 receptor-like 2, IL-1Rrp2). This inhibits the activity of interleukin-36 (IL36) by preventing IL1RL2 and IL1RAP from associating to form the interleukin-36 receptor complex (Towne et al. 2015). Similarly, Interleukin-1 family member 10 (IL1F10), also referred to as Interleukin-38, binds the interleukin-36 receptor subunit IL1RL2 inhibiting IL36 signaling (van de Veerdonk et al. 2012).
Homozygous and compound heterozygous mutations in IL36RN have been identified to cause generalized pustular psoriasis (GPP) (Onoufriadis et al. 2011, Marrakchi et al. 2011).
Evidence (PubMed): 22315422, 21965679, 21839423, 21848462

Members (7): IL1RAP, IL36A, IL36B, IL36G, IL36R, IL36RN, IL38